MLNR: innate immunity interactions
Curated in InnateDB. Organism: Homo sapiens.

GPRASP1 physically associates with MLNR (physical association). pull down, PMID 15452121